MNXR207083: reaction in the MetaNetX namespace

Reaction: Cholest-5-en-3-ol (3beta)-, (9Z,12Z)-9,12-octadecadienoate [side 1] = Cholest-5-en-3-ol (3beta)-, (9Z,12Z)-9,12-octadecadienoate [side 2]
Mass and charge balanced. Transport between compartments.
Compounds:
- Cholest-5-en-3-ol (3beta)-, (9Z,12Z)-9,12-octadecadienoate (MNXM1507598; hmdb:HMDB0247126), C45H76O2, charge 0, SMILES CCCCCC=CCC=CCCCCCCCC(=O)OC1CCC2(C)C(=CCC3C2CCC2(C)C(C(C)CCCC(C)C)CCC32)C1

The same reaction in each source database:
- VMH XOLEST182_HSte: 1-Linoleoyl-Cholesterol, Cholesterol-Ester (18:2, Delta 9, 12) [extracellular] => 1-Linoleoyl-Cholesterol, Cholesterol-Ester (18:2, Delta 9, 12) [cytosol]
- VMH XOLEST182tl: 1-Linoleoyl-Cholesterol, Cholesterol-Ester (18:2, Delta 9, 12) [cytosol] => 1-Linoleoyl-Cholesterol, Cholesterol-Ester (18:2, Delta 9, 12) [lysosome]
